Pathway: CTP biosynthesis via de novo pathway
Organism: Methylorubrum populi (strain ATCC BAA-705 / NCIMB 13946 / BJ001) (Methylobacterium populi)

Class: Pyrimidine metabolism

Sub-pathway: CTP from UDP
Step 2 of 2: CTP synthase, gene pyrG (Mpop_5202), UniProt B1Z9R0, EC 6.3.4.2
  UTP + L-glutamine + ATP + H2O = CTP + L-glutamate + ADP + phosphate + 2 H(+) [RHEA:26426]
  L-glutamine + H2O = L-glutamate + NH4(+) [RHEA:15889]
  UTP + NH4(+) + ATP = CTP + ADP + phosphate + 2 H(+) [RHEA:16597]
  Regulation: Allosterically activated by GTP, when glutamine is the substrate; GTP has no effect on the reaction when ammonia is the substrate. The allosteric effector GTP functions by stabilizing the protein conformation that binds the tetrahedral intermediate(s) formed during glutamine hydrolysis. Inhibited by the product CTP, via allosteric rather than competitive inhibition.
  Function: Catalyzes the ATP-dependent amination of UTP to CTP with either L-glutamine or ammonia as the source of nitrogen. Regulates intracellular CTP levels through interactions with the four ribonucleotide triphosphates.
  Evidence for the pathway: by sequence model
